Organism: Escherichia coli K-12 MG1655
EC: 2.2.1.9
General function: Involved in thiamine pyrophosphate binding
Specific function: Catalyzes the thiamine diphosphate-dependent decarboxylation of 2-oxoglutarate and the subsequent addition of the resulting succinic semialdehyde-thiamine pyrophosphate anion to isochorismate to yield 2-succinyl-5-enolpyruvyl-6-hydroxy-3- cyclohexene-1-carboxylate (SEPHCHC)

Pathways
Metabolic pathways (eco01100); Ubiquinone and other terpenoid-quinone biosynthesis (ec00130)

Metabolites
2-Succinyl-5-enolpyruvyl-6-hydroxy-3-cyclohexene-1-carboxylate; alpha-Ketoglutarate; Carbon dioxide; Hydrogen ion; Isochorismate; Oxoglutaric acid; Succinate-semialdehyde-thiamine PPi

Gene Ontology
Function: 2-succinyl-5-enolpyruvyl-6-hydroxy-3-cyclohexene-1-carboxylic-acid synthase activity; binding; catalytic activity; thiamin pyrophosphate binding; transferase activity; transferase activity, transferring aldehyde or ketonic groups; vitamin binding
Process: fat-soluble vitamin metabolic process; menaquinone biosynthetic process; menaquinone metabolic process; metabolic process; small molecule metabolic process; vitamin K metabolic process; vitamin metabolic process

References
PMID 14621995, PMID 9278503, PMID 8764478, PMID 16738553, PMID 17760421, PMID 1459959, PMID 2666397, PMID 16511076, PMID 9205837

Protein: 2-succinyl-5-enolpyruvyl-6-hydroxy-3-cyclohexene-1-carboxylate synthase (menD, b2264, UniProt P17109); also called SEPHCHC synthase, Menaquinone biosynthesis protein menD